Pathway: S-adenosyl-L-methionine biosynthesis
Organism: Shewanella oneidensis (strain ATCC 700550 / JCM 31522 / CIP 106686 / LMG 19005 / NCIMB 14063 / MR-1)

Class: Amino-acid biosynthesis

Sub-pathway: S-adenosyl-L-methionine from L-methionine
Step 1 of 1: S-adenosylmethionine synthase, gene metK (SO_0929), UniProt Q8EIB4, EC 2.5.1.6
  L-methionine + ATP + H2O = S-adenosyl-L-methionine + phosphate + diphosphate [RHEA:21080]
  Cofactors: Mg(2+), K(+)
  Location: Cytoplasm
  Function: Catalyzes the formation of S-adenosylmethionine (AdoMet) from methionine and ATP. The overall synthetic reaction is composed of two sequential steps, AdoMet formation and the subsequent tripolyphosphate hydrolysis which occurs prior to release of AdoMet from the enzyme.
  Evidence for the pathway: by sequence model
